Type: chemical
Organism: Homo sapiens

Targets:
- [this chemical] up-regulates the activity of OPRK1 by chemical activation. PMID 19282177
- [this chemical] up-regulates the activity of OPRM1 by chemical activation. PMID 19282177

Regulator: 2-[(dimethylamino)methyl]-1-(3-methoxyphenyl)cyclohexanol
Identifier: CHEBI:75722